Olfactory receptors-F14
Signalling relations curated in SPIKE. Organism: Homo sapiens.
Mass Import

- Family with members: OR14K1, OR14C36, OR14J1, OR14I1, OR14A16